MNXR136534: rbs_543

Reaction: decarboxy-S-adenosyl-L-methionine (MNXM11309) + CO2 (MNXM13) = S-adenosyl-L-methionine (MNXM1363767)
Not balanced or not checked.

The same reaction in each source database:
- ModelSEED rxn11177 (rbs_543): S-Adenosyl-L-methionine = CO2 + decarboxy-S-adenosyl-L-methionine
